Organism: Homo sapiens
Source: UniProt family, family

Members (4):
- KRTAP1-1, KRTAP1-3, KRTAP1-4, KRTAP1-5

Category: KRTAP type 1